An enzyme

[Reaction]
  an acyl-[acyl-carrier protein] + NAD+ = a trans-2,3-dehydroacyl-[acyl-carrier protein] + NADH + H+

[Reactions in KEGG]
  Acyl-[acyl-carrier protein] + NAD+ <=> trans-2,3-Dehydroacyl-[acyl-carrier protein] + NADH + H+ (R01403)
  Butyryl-[acp] + NAD+ <=> But-2-enoyl-[acyl-carrier protein] + NADH + H+ (R04429)
  Dodecanoyl-[acyl-carrier protein] + NAD+ <=> trans-Dodec-2-enoyl-[acp] + NADH + H+ (R04724)
  Hexanoyl-[acp] + NAD+ <=> trans-Hex-2-enoyl-[acp] + NADH + H+ (R04955)
  Octanoyl-[acp] + NAD+ <=> trans-Oct-2-enoyl-[acp] + NADH + H+ (R04958)
  Decanoyl-[acp] + NAD+ <=> trans-Dec-2-enoyl-[acp] + NADH + H+ (R04961)
  Tetradecanoyl-[acp] + NAD+ <=> trans-Tetradec-2-enoyl-[acp] + NADH + H+ (R04966)
  Hexadecanoyl-[acp] + NAD+ <=> trans-Hexadec-2-enoyl-[acp] + NADH + H+ (R04969)
  (2E)-Octadecenoyl-[acp] + NADH + H+ <=> Octadecanoyl-[acyl-carrier protein] + NAD+ (R07765)

[Substrates]
  acyl-[acyl-carrier protein]; NAD+

[Products]
  trans-2,3-dehydroacyl-[acyl-carrier protein]; NADH; H+

[Pathways]
  Fatty acid biosynthesis (map00061)
  Metabolic pathways (map01100)

This enzyme is enoyl-[acyl-carrier-protein] reductase (NADH).
EC 1.3.1.9
Class: Oxidoreductases > Acting on the CH-CH group of donors > With NAD+ or NADP+ as acceptor
Systematic name: acyl-[acyl-carrier protein]:NAD+ oxidoreductase
Also called: enoyl-[acyl carrier protein] reductase; enoyl-ACP reductase; NADH-enoyl acyl carrier protein reductase; NADH-specific enoyl-ACP reductase; acyl-[acyl-carrier-protein]:NAD+ oxidoreductase; fabI (gene name)

[Comment]
  The enzyme catalyses an essential step in fatty acid biosynthesis, the reduction of the 2,3-double bond in enoyl-acyl-[acyl-carrier-protein] derivatives of the elongating fatty acid moiety. The enzyme from the bacterium Escherichia coli accepts substrates with carbon chain length from 4 to 18 [3]. The FAS-I enzyme from the bacterium Mycobacterium tuberculosis prefers substrates with carbon chain length from 12 to 24 carbons.

[Orthologs]
  enoyl-[acyl-carrier protein] reductase I (fabI, K00208): Arabidopsis MOD1; E. coli fabI
  enoyl-[acyl-carrier protein] reductase / trans-2-enoyl-CoA reductase (NAD+) (fabV, ter, K00209)
  enoyl-[acyl-carrier protein] reductase II (fabK, K02371)

[History]
  EC 1.3.1.9 created 1972, modified 2013

[References]
  Shimakata T and Stumpf PK. Purification and characterizations of beta-Ketoacyl-[acyl-carrier-protein] reductase, beta-hydroxyacyl-[acylcarrier-protein] dehydrase, and enoyl-[acyl-carrier-protein] reductase from Spinacia oleracea leaves. Arch Biochem Biophys 218:77-91 (1982) PMID:6756317
  Weeks G and Wakil SJ. Studies on the mechanism of fatty acid synthesis. 18. Preparation and general properties of the enoyl acyl carrier protein reductases from Escherichia coli. J Biol Chem 243:1180-9 (1968) PMID:4384650
  Yu X et al. In vitro reconstitution and steady-state analysis of the fatty acid synthase from Escherichia coli. Proc Natl Acad Sci U S A 108:18643-8 (2011) PMID:22042840
